Thiamine diphosphate biosynthesis in Candida albicans (strain SC5314 / ATCC MYA-2876) (Yeast)

Class: Cofactor biosynthesis

Member: 4-amino-5-hydroxymethyl-2-methylpyrimidine phosphate synthase, gene THI13 (CAALFM_CR09290WA), UniProt Q5A3Y5, EC 2.-.-.-
  N(6)-(pyridoxal phosphate)-L-lysyl-[4-amino-5-hydroxymethyl-2-methylpyrimidine phosphate synthase] + L-histidyl-[4-amino-5-hydroxymethyl-2-methylpyrimidine phosphate synthase] + 2 Fe(3+) + 4 H2O => L-lysyl-[4-amino-5-hydroxymethyl-2-methylpyrimidine phosphate synthase] + (2S)-2-amino-5-hydroxy-4-oxopentanoyl-[4-amino-5-hydroxymethyl-2-methylpyrimidine phosphate synthase] + 4-amino-2-methyl-5-(phosphooxymethyl)pyrimidine + 3-oxopropanoate + 2 Fe(2+) + 2 H(+) [RHEA:65756] PMID:22568620
  Cofactors: Fe(3+)
  Evidence for the pathway: curator inference (PMID:22568620)
